Regulated operon: acoR-sspH
Organism: Bacillus subtilis 168
Source: DBTBS 4.1

Genes
Genes Synonyms Direction Genome position Function COG ID
acoR yzcB + 883758..885575 COG3284QK
sspH yfjU + 885629..885808

 

Operon evidence: Northern blotting; downstream gene is transcribed in the opposite direction
Reference: Cabrera-Hernandez A, et al. (1999), Ali NO, et al. (2001), BSORF
Comments: Northern blotting results in BSORF show an acoABCLR-sspH transcript, an acoR-sspH transcript, and a monocistronic sspH trancript.

Promoters

Binding factor Regulation Location Absolute position Binding seq.(cis-element) Experimental evidence
CcpA Negative ND 883687..883712 ATTGTTGAAAGCGCTTTATTTTTCCC Ali NO, et al. (2001): FT
SigG Promoter -40:+2 885573..885614 TAAAGCATACTTCCTTCAGGAAATGGAAACGTTATGTATTGA Cabrera-Hernandez A, et al. (1999): PE RG

Terminator

Terminator sequence Absolute position Position from stop codon Free energy [kcal/mol] Downstream of
AAAAATGGCCCGCTTCATAAGCAGGCCATTTTGTTATCCGCGC
     >>>>>>>>>>   <<<<<<<<<<
885816..885838
8..30
-14.9
sspH
